# Amiodarone
KEGG compound C06823

Properties:
* Formula: C25H29I2NO3
* Exact mass: 645.0237
* Mol weight: 645.31

Comment:
* Same as: D02910

Cross-references:
* CAS: 1951-25-3
* PubChem: 9041
* PDB-CCD: BBI[PDBj]
* NIKKAJI: J7.829H
